ADCYAP1R1
Organism: Homo sapiens
Protein name: Pituitary adenylate cyclase-activating polypeptide type I receptor

Receptors in cell-cell communication lists:
- ADCYAP1 (Pituitary adenylate cyclase-activating polypeptide): listed by HPMR (via LIANA); most lists have ligand and receptor the other way round